Organism: Escherichia coli K-12 MG1655
General function: regulation of cell shape
Specific function: This protein may be involved in anomalous filament growth (By similarity). May be a component of the septum.

## Gene Ontology
Function: ATP binding; cell cycle; cell division; cell division site; cytoplasmic side of plasma membrane; identical protein binding; regulation of cell shape

Protein: Cell division protein FtsA (ftsA, b0094, UniProt P0ABH0)